ModE regulon
Rhodobacter sphaeroides 2.4.1, RegPrecise 3

Biological process: Molybdopterin biosynthesis
Effector: Molybdate
Regulator family: ModE
Regulator locus tag: RSP_3874
Regulog: ModE - Rhodobacterales
Regulator type: Transcription factor
Regulation mode: repressor (activator)
Size: 4 genes in 3 operons
Method: comparative genomics reconstruction; positions are relative to the first gene's start codon

Regulated operons:
Operon modE-modD
  Site: TTATGCATTCAGCATATATAT at -32 (score 5.4)
  modE (RSP_3874): Molybdate-responsive transcriptional regulator ModE
  modD (RSP_3873): Molybdenum transport system protein ModD
Operon modD
  Site: TTATGTAGTCGAGAAACATAG at -135 (score 5.3)
  modD (RSP_2501): Molybdenum transport system protein ModD
Operon modA
  Site: ATATGTAGTTCGAATACATAA at -78 (score 6.2)
  modA (RSP_3871): Molybdenum ABC transporter, periplasmic molybdenum-binding protein ModA (TC 3.A.1.8.1)
